Candidate Homo sapiens genes, from OCR of the figure and alias matching: ERBB2, RHOA, TGFB1, IL13, EGF, FGF2, IFNG, IL6, TNFRSF12A, IL1B, TNF, KL, HMGB1, IL2, CD38, MAPK14, TRPM2, SIRT1, FOXO3, CASP3

Caption: Function pathway analysis between COPD and the two genes: CD38 and TNFRSF12A. This network was generated in Pathway Studio environment (www.pathwaystudio.com). Each relation (edge) in the figure has one or more supporting references. (A) Pathways connecting COPD and gene TNFRSF12A; (B) Pathways connecting COPD and gene CD38.
Paper: TNFRSF12A and CD38 Contribute to a Vicious Circle for Chronic Obstructive Pulmonary Disease by Engaging Senescence Pathways. Yan Dong, et al. Front Cell Dev Biol. 2020;8:330. PMC7268922, F3
Pathway figure: Function pathway analysis between COPD and the two genes: CD38 and TNFRSF12A
